KCNH1
Organism: Homo sapiens
Identifier: O95259
Protein name: Voltage-gated delayed rectifier potassium channel KCNH1

Regulation collected from pathway and interaction resources:
AR (Androgen receptor) regulates transcription of KCNH1 [HTRIdb; PMID 20610535]
E2F1 (Transcription factor E2F1) induces transcription of KCNH1 [ExTRI, NTNU.Curated, PAZAR, DoRothEA confidence D; PMID 21655246]
hsa-miR-296-3p targets the mRNA of KCNH1 [miRTarBase; PMID 22999387]
hsa-miR-34a targets the mRNA of KCNH1 [miRTarBase; PMID 23569431]
Binding partners, no direction known: CALM1 [IntAct, Lit-BM-17; PMID 10880439, 16478480, 20708613]; CALM2 [IntAct, Lit-BM-17; PMID 10880439, 16478480, 20708613]; CALM3 [HINT, IntAct, Lit-BM-17; PMID 10880439, 20708613, 16478480]

Intercellular roles and location: intracellular, ion channel, peripheral, plasma membrane, transmembrane, transporter